Pathway figure: Nox regulation of the PI3K/AKT pathway
Paper: Hydrogen peroxide: a Jekyll and Hyde signalling molecule. D R Gough, et al. Cell Death Dis. 2011 Oct;2(10):e213. PMC3219092, F3
Text mining of the figure suggests these Homo sapiens genes: PTEN, SRC, FOXO1, BAD

Caption: Nox regulation of the PI3K/AKT pathway. Activation of Nox activity occurs upon growth factor stimulation. This happens through recruitment of various protein subunits or by induction of Nox isoform expression. Nox-derived H2O2 then regulates kinase-driven survival signalling, for example, the PI3K/AKT pathway, by three major mechanisms. The cysteine residues located at the active sites of specific phosphatases are susceptible to reversible oxidation. This oxidation results in the inhibition of these phosphatases that negatively regulate survival signalling, thus propagating a pro-survival effect. Nox-generated ROS can also stimulate many pro-survival kinases (Src) and transcription factors (NF-kB), resulting in enhanced survival signalling
